Biogenic amine synthesis
Homo sapiens pathway, WikiPathways WP550
Classified as: biogenic amine biosynthetic pathway; amine neurotransmitter metabolic pathway

Biogenic amines are one of two broad classes of classical neurotransmitters (the other being amino acids) and include: acetylcholine, serotonin, histamine, and the catecholamines epinephrine, norepinephrine, and dopamine.

Source: http://www.whatislife.com/reader2/Metabolism/pathway/Neurotransmitter.html

Proteins on this pathway have targeted assays available via the CPTAC Assay Portal

Interactions:
- Phenylalanine leads to Tyrosine (catalysed by PAH)
- Tyrosine leads to L-DOPA (catalysed by TH)
- L-DOPA leads to Dopamine (catalysed by DDC)
- Dopamine leads to Norepinephrine (catalysed by DBH)
- Dopamine leads to degradation (also taking part, side not shown in the drawing: Norepinephrine, Epinephrine; catalysed by (COMT, MAOA); dashed line)
- Norepinephrine leads to Epinephrine (catalysed by PNMT)
- Tryptophan leads to 5-hydroxy-tryptophan (catalysed by TPH1)
- 5-hydroxy-tryptophan leads to Serotonin (catalysed by DDC)
- Serotonin leads to Acetylserotonin (catalysed by AANAT)
- Serotonin leads to degradation (catalysed by MAOA; dashed line)
- Acetylserotonin leads to Melatonin (catalysed by ASMT)
- Choline leads to Acetylcholine (catalysed by CHAT)
- Acetylcholine leads to degradation (catalysed by ACHE; dashed line)
- Histidine leads to Histamine (catalysed by (DDC, HDC))
- Glutamate leads to GABA (catalysed by (GAD2, GAD1))

Genes and proteins (15): GAD2, DDC, TPH1, HDC, DBH, TH, PNMT, ACHE, COMT, PAH, CHAT, AANAT, GAD1, MAOA, ASMT

Metabolites: Choline (CAS 62-49-7), Epinephrine (HMDB0000068), 5-hydroxy-tryptophan (CAS 4350-09-8), Acetylserotonin (CAS 1210-83-9), GABA (HMDB0000112), L-DOPA (CAS 59-92-7), Histidine (CAS 71-00-1), Dopamine (CAS 62-31-7), Acetylcholine (CAS 51-84-3), Tyrosine (CAS 60-18-4), Serotonin (CAS 50-67-9), Phenylalanine (CAS 63-91-2), Melatonin (HMDB0001389), Glutamate (CAS 56-86-0), Tryptophan (CAS 73-22-3), Norepinephrine (CAS 51-41-2), Histamine (CAS 51-45-6)

Diagram labels: Synthesis pathways for biogenic amines follow solid arrows through enzymatic steps, while degradation steps follow dashed arrows.
References:
- Purves, Dale et al. (2001) Neuroscience http://www.ncbi.nlm.nih.gov/bookshelf/br.fcgi?book=neurosci&part=A405. ISBN 9780878937424